Organism: Homo sapiens
Source: KEGG-PC, pathway

Members (28):
A8K596, AGXT, ALDH7A1, AMT, AOC3, BHMT, CBS, CHDH, CTH, DAO, DLD, DMGDH, GAMT, GATM, GCAT, GLDC, GLYCTK, GNMT, PHGDH, PIPOX, PSAT1, PSPH, Q53YE7, Q5JAM2, SARDH, SDS, SHMT1, SRR

Category: Glycine, serine and threonine metabolism